Citric Acid
Pimephales promelas, Comparative Toxicogenomics Database, MeSH D019343

Effects on cell and tissue processes:
- [N-(1,3-dimethylbutyl)-N'-phenyl-p-phenylenediamine quinone affects metabolic process] which results in increased abundance of Citric Acid, in Gills (PMID 37451416)
